MNXR130021: alcohol dehydrogenase

Reaction: NADH + 4-methylcyclohexanone + H(+) = trans-4-Methylcyclohexanol + NAD(+)
Mass and charge balanced.
Compounds:
- NADH (MNXM10; chebi:57945), C21H27N7O14P2, charge -2, SMILES NC(=O)C1=CN([C@@H]2O[C@H](COP(=O)([O-])OP(=O)([O-])OC[C@H]3O[C@@H](N4C=NC5=C4N=CN=C5N)[C@H](O)[C@@H]3O)[C@@H](O)[C@H]2O)C=CC1
- 4-methylcyclohexanone (MNXM117993; chebi:195392), C7H12O, charge 0, SMILES CC1CCC(=O)CC1
- H(+) (MNXM1; mnx:PROTON), H, charge 1, SMILES [H+]
- trans-4-Methylcyclohexanol (MNXM169281; sabiorkM:25805), C7H14O, charge 0, SMILES C[C@H]1CC[C@H](O)CC1
- NAD(+) (MNXM8; chebi:57540), C21H26N7O14P2, charge -1, SMILES NC(=O)C1=CC=C[N+]([C@@H]2O[C@H](COP(=O)([O-])OP(=O)([O-])OC[C@H]3O[C@@H](N4C=NC5=C4N=CN=C5N)[C@H](O)[C@@H]3O)[C@@H](O)[C@H]2O)=C1
EC numbers: 1.1.1.1 (alcohol dehydrogenase)

The same reaction in each source database:
- SABIO-RK 10765: NAD+ + trans-4-Methylcyclohexanol = NADH + H+ + 4-Methylcyclohexanone
